Candidate Homo sapiens genes, from OCR of the figure and alias matching: FLG, TSLP, IL25, IL33

Caption: Epicutaneous sensitization pathway. Food allergens penetrate the skin barrier and are taken up by dendritic cells, which, under the influence of IL-25, IL-33, and TSLP, promote Th2 polarization and the secretion of IL-4, IL-5, and IL-13. These cytokines drive B cell class switching to allergen-specific IgE, which binds to FcεRI on mast cells and basophils, priming them for activation upon re-exposure to the allergen. Created in BioRender. Dumycz, K. (2025) https://BioRender.com/tan3wmm
Paper: Decoding Early Clues: Immune Mechanisms, Prevention, Diagnosis, and Treatment of IgE-Mediated Peanut and Tree Nut Allergy in Children. Karolina Dumycz, et al. Biomedicines. 2025 Oct;13(10). PMC12561718, F1
Pathway figure: Epicutaneous sensitization pathway
